# Phosphorylated mitogen-activated protein kinase SLT2/MPK1 (Mitogen-activated protein kinase SLT2/MPK1, SLT2, UniProt Q00772)

Organism: Saccharomyces cerevisiae S288C
Modifications: Phosphate on SLT2
EC: 2.7.11.24

## Function
Serine/threonine protein kinase involved in a signal transduction pathway that plays a role in yeast cell morphogenesis and cell growth. This pathway seems to start by SMP3; then involve the kinase PKC1 that may act the BCK1 kinase that then phosphorylates MKK1 and MKK2 which themselves phosphorylate the SLT2/MPK1 kinase which itself then phosphorylates and activates the transcription factor RLM1. Directly phosphorylates BCY1 upon TOR complex 1 (TORC1) inhibition. - UniProt

## Regulation
MAP kinase kinase MKK1/SSP32 activates (+) Phosphorylated mitogen-activated protein kinase SLT2/MPK1
MAP kinase kinase MKK2/SSP33 activates (+) Phosphorylated mitogen-activated protein kinase SLT2/MPK1